EC 2.7.1.90: diphosphate-fructose-6-phosphate 1-phosphotransferase (BRENDA) (part 6 of 6)
Reaction: diphosphate + D-fructose 6-phosphate = phosphate + D-fructose 1,6-bisphosphate

Names used:
- AtPFPalpha2; Arabidopsis thaliana [Lim 2007]
- FBPase; Porphyromonas gingivalis [Arimoto 2002]
- fructose 1,6-bisphosphatase; Porphyromonas gingivalis [Arimoto 2002]
- PFKA; Xanthomonas campestris pv. campestris [Frese 2014]
- PFP; Solanum tuberosum, Triticum aestivum, Brassica nigra, Ananas comosus, Citrus sinensis, Porphyromonas gingivalis, Giardia intestinalis, Arabidopsis thaliana, Daucus carota, Saccharum sp., Saccharum spp., Oryza sativa, Zea mays, Saccharum spontaneum [Kruger 1988, Mahajan 1989, Stitt 1989, Theodorou 1996, Tripodi 1997, Van Praag 2000, Arimoto 2002, Wood 2002, Mustroph 2007, Lim 2007, Kovacs 2007, Groenewald 2008, Lim 2009, van der Merwe 2010, Mutuku 2012, Guo 2012, Lim 2014, Alamsyah 2020]
- PfpA4; Oryza sativa [Mustroph 2013]
- PPi-dependent 6-phosphofructokinase; Methylosinus trichosporium, Methylobacterium nodulans [Rozova 2012]
- PPi-dependent phosphofructokinase; Giardia intestinalis, Entamoeba histolytica, Dictyoglomus thermophilum, Citrus sinensis [Phillips 1995, Bruchhaus 1996, Ding 1999, Deng 2000, Van Praag 2000]
- PPi-PFK; Amycolatopsis methanolica, Propionibacterium freudenreichii, Giardia intestinalis, Entamoeba histolytica, Hexamita inflata, Dictyoglomus thermophilum, Thermoproteus tenax, Citrus sinensis, Methylococcus capsulatus, Methylosinus trichosporium, Methylobacterium nodulans, Methylotuvimicrobium alcaliphilum, Prevotella copri DSM 18205, Acetivibrio thermocellus, Pseudoclostridium thermosuccinogenes [Alves 2001, Ladror 1991, Li 1995, Phillips 1995, Bruchhaus 1996, Phillips 1997, Wang 1998, Ding 1999, Deng 2000, Siebers 2001, Ferreyra 2006, Reshetnikov 2008, Rozova 2012, Rozova 2010, Garschagen 2020, Koendjbiharie 2020, Nguyen 2020]
- pyrophosphate-dependent 6-phosphofructokinase; Methylococcus capsulatus, Methylotuvimicrobium alcaliphilum [Reshetnikov 2008, Rozova 2010]
- pyrophosphate-dependent fructose-6-phosphate 1-phosphotransferase; Methylococcus capsulatus, Zea mays [Reshetnikov 2008, Guo 2012]
- pyrophosphate-dependent phosphofructokinase; Giardia intestinalis, Entamoeba histolytica, Dictyoglomus thermophilum, Citrus sinensis, Thermoproteus tenax, Prevotella copri DSM 18205, Saccharum spontaneum, Acetivibrio thermocellus, Pseudoclostridium thermosuccinogenes [Phillips 1995, Bruchhaus 1996, Ding 1999, Deng 2000, Van Praag 2000, Siebers 2001, Ferreyra 2006, Garschagen 2020, Alamsyah 2020, Koendjbiharie 2020]
- pyrophosphate-fructose-6-phosphate-phosphotransferase; Arabidopsis thaliana, Oryza sativa [Mustroph 2007, Mutuku 2012]
- pyrophosphate: D-fructose-6-phosphate 1-phosphotransferase; Saccharum spp. [van der Merwe 2010]
- pyrophosphate: fructose 6-phosphate 1-phosphotransferase; Saccharum sp. [Groenewald 2008]
- pyrophosphate: fructose-6-phosphate 1-phosphotransferase; Saccharum hybrid cultivar, Arabidopsis thaliana [Groenewald 2007, Lim 2009]
- pyrophosphate:fructose 6-phosphate 1-phosphotransferase; Daucus carota [Kovacs 2007]
- pyrophosphate:fructose-6-phosphate 1-phosphotransferase; Arabidopsis thaliana [Lim 2007]

References:
[Alves 2001] Alves, A.M.; Euverink, G.J.; Santos, H.; Dijkhuizen, L. Different physiological roles of ATP- and PP(i)-dependent phosphofructokinase isoenzymes in the methylotrophic actinomycete Amycolatopsis methanolica (2001), J. Bacteriol., 183, 7231-7240.
[Kruger 1988] Kruger, N.J.; Hammond, J.B.W. Molecular comparison of pyrophosphate- and ATP-dependent D-fructose 6-phosphate 1-phosphotransferase from potato tuber (1988), Plant Physiol., 86, 645-648.
[Mahajan 1989] Mahajan, R.; Singh, R. Properties of pyrophosphate:D-fructose-6-phosphate phosphotransferase from endosperm of developing wheat (Triticum aestivum L.) grains (1989), Plant Physiol., 91, 421-426.
[Stitt 1989] Stitt, M. Product inhibition of potato tuber pyrophosphate:D-fructose-6-phosphate phosphotransferase by phosphate and pyrophosphate (1989), Plant Physiol., 89, 628-633.
[Ladror 1991] Ladror, U.S.; Gollapudi, L.; Tripathi, R.L.; Latshaw, S.P.; Kemp, R.G. Cloning, sequencing, and expression of pyrophosphate-dependent phosphofructokinase from Propionibacterium freudenreichii (1991), J. Biol. Chem., 266, 16550-16555.
[Li 1995] Li, Z.; Phillips, N.F.B. Pyrophosphate-dependent phosphofructokinase from Giardia lamblia: purification and characterization (1995), Protein Expr. Purif., 6, 319-328.
[Phillips 1995] Phillips, N.F.; Li, Z. Kinetic mechanism of pyrophosphate-dependent phosphofructokinase from Giardia lamblia (1995), Mol. Biochem. Parasitol., 73, 43-51.
[Theodorou 1996] Theodorou, M.E.; Plaxton, W.C. Purification and characterization of pyrophosphate-dependent phosphofructokinase from phosphate-starved Brassica nigra suspension cells (1996), Plant Physiol., 112, 343-351.
[Bruchhaus 1996] Bruchhaus, I.; Jacobs, T.; Denart, M.; Tannich, E. Pyrophosphate-dependent phosphofructokinase of Entamoeba histolytica: molecular cloning, recombinant expression and inhibition by pyrophosphate analogs (1996), Biochem. J., 316, 57-63.
[Phillips 1997] Phillips, N.F.B.; Li, Z.; Lindmark, D.G. Isolation of a pyrophosphate-dependent phosphofructokinase from Hexamita inflata (1997), Mol. Biochem. Parasitol., 90, 377-380.
[Tripodi 1997] Tripodi, K.E.J.; Podesta, F.E. Purification and structural and kinetic characterization of the pyrophosphate:fructose-6-phosphate 1-phosphotransferase from the Crassulacean acid metabolism plant, pineapple (1997), Plant Physiol., 113, 779-786.
[Wang 1998] Wang, X.; Deng, Z.; Kemp, R.G. An essential methionine residue involved in substrate binding by phosphofructokinases (1998), Biochem. Biophys. Res. Commun., 250, 466-468.
[Ding 1999] Ding, Y.H.; Ronimus, R.S.; Morgan, H.W. Purification and properties of the pyrophosphate-dependent phosphofructokinase from Dictyoglomus thermophilum Rt46 B.1 (1999), Extremophiles, 3, 131-137.
[Deng 2000] Deng, Z.; Wang, X.; Kemp, R.G. Site-directed mutagenesis of the fructose 6-phosphate binding site of the pyrophosphate-dependent phosphofructokinase of Entamoeba histolytica (2000), Arch. Biochem. Biophys., 380, 56-62.
[Van Praag 2000] Van Praag, E.; Tzur, A.; Zehavi, U.; Goren, R. Effect of buffer solutions on activation of Shamouti orange pyrophosphate-dependent phosphofructokinase by fructose 2,6-bisphosphate (2000), IUBMB Life, 49, 149-152.
[Arimoto 2002] Arimoto, T.; Ansai, T.; Yu, W.; Turner, A.J.; Takehara, T. Kinetic analysis of PPi-dependent phosphofructokinase from Porphyromonas gingivalis (2002), FEMS Microbiol. Lett., 207, 35-38.
[Siebers 2001] Siebers, B.; Hensel, R. Pyrophosphate-dependent phosphofructokinase from Thermoproteus tenax (2001), Methods Enzymol., 331, 54-62.
[Wood 2002] Wood, S.M.; King, S.P.; Kuzma, M.M.; Blakeley, S.D.; Newcomb, W.; Dennis, D.T. Pyrophosphate-dependent fructose-6-phosphate 1-phosphotransferase overexpression in transgenic tobacco: physiological and biochemical analysis of source and sink tissues (2002), Can. J. Bot., 80, 983-992.
[Mustroph 2007] Mustroph, A.; Sonnewald, U.; Biemelt, S. Characterisation of the ATP-dependent phosphofructokinase gene family from Arabidopsis thaliana (2007), FEBS Lett., 581, 2401-2410.
[Ferreyra 2006] Ferreyra, M.L.; Perotti, V.; Figueroa, C.M.; Garran, S.; Anderson, P.C.; Vazquez, D.; Iglesias, A.A.; Podesta, F.E. Carbohydrate metabolism and fruit quality are affected in frost-exposed Valencia orange fruit (2006), Physiol. Plant., 128, 224-236.
[Lim 2007] Lim, H.M.; Cho, J.I.; Lee, S.; Cho, M.H.; Bhoo, S.H.; An, G.; Hahn, T.R.; Jeon, J.S. Identification of a 20-bp regulatory element of the Arabidopsis pyrophosphate:fructose-6-phosphate 1-phosphotransferase alpha2 gene that is essential for expression (2007), Plant Cell Rep., 26, 683-692.
[Kovacs 2007] Kovacs, G.; Sorvari, S.; Scott, P.; Toldi, O. Pyrophosphate:fructose 6-phosphate 1-phosphotransferase is involved in the mobilization of sugar reserves in the taproots of cold- and drought-stressed carrot plants (2007), Acta Agron. Hung., 55, 71-82.
[Groenewald 2007] Groenewald, J.H.; Botha, F.C. Molecular and kinetic characterisation of sugarcane pyrophosphate: fructose-6-phosphate 1-phosphotransferase and its possible role in the sucrose accumulation phenotype (2007), Funct. Plant Biol., 34, 517-525.
[Groenewald 2008] Groenewald, J.H.; Botha, F.C. Down-regulation of pyrophosphate: fructose 6-phosphate 1-phosphotransferase (PFP) activity in sugarcane enhances sucrose accumulation in immature internodes (2008), Transgenic Res., 17, 85-92.
[Reshetnikov 2008] Reshetnikov, A.S.; Rozova, O.N.; Khmelenina, V.N.; Mustakhimov, I.I.; Beschastny, A.P.; Murrell, J.C.; Trotsenko, Y.A. Characterization of the pyrophosphate-dependent 6-phosphofructokinase from Methylococcus capsulatus Bath (2008), FEMS Microbiol. Lett., 288, 202-210.
[Lim 2009] Lim, H.; Cho, M.H.; Jeon, J.S.; Bhoo, S.H.; Kwon, Y.K.; Hahn, T.R. Altered expression of pyrophosphate: fructose-6-phosphate 1-phosphotransferase affects the growth of transgenic Arabidopsis plants (2009), Mol. Cells, 27, 641-649.
[van der Merwe 2010] van der Merwe, M.J.; Groenewald, J.H.; Stitt, M.; Kossmann, J.; Botha, F.C. Downregulation of pyrophosphate: D-fructose-6-phosphate 1-phosphotransferase activity in sugarcane culms enhances sucrose accumulation due to elevated hexose-phosphate levels (2010), Planta, 231, 595-608.
[Rozova 2012] Rozova, O.N.; Khmelenina, V.N.; Trotsenko, Y.A. Characterization of recombinant PPi-dependent 6-phosphofructokinases from Methylosinus trichosporium OB3b and Methylobacterium nodulans ORS 2060 (2012), Biochemistry (Moscow), 77, 288-295.
[Mutuku 2012] Mutuku, J.; Nose, A. High activities and mRNA expression of pyrophosphate-fructose-6-phosphate-phosphotransferase and 6-phosphofructokinase are induced as a response to Rhizoctonia solani infection in rice leaf sheaths (2012), Physiol. Mol. Plant Pathol., 77, 41-51.
[Guo 2012] Guo, X.; Ronhovde, K.; Yuan, L.; Yao, B.; Soundararajan, M.P.; Elthon, T.; Zhang, C.; Holding, D.R. Pyrophosphate-dependent fructose-6-phosphate 1-phosphotransferase induction and attenuation of Hsp gene expression during endosperm modification in quality protein maize (2012), Plant Physiol., 158, 917-929.
[Rozova 2010] Rozova, O.N.; Khmelenina, V.N.; Vuilleumier, S.; Trotsenko, Y.A. Characterization of recombinant pyrophosphate-dependent 6-phosphofructokinase from halotolerant methanotroph Methylomicrobium alcaliphilum 20Z (2010), Res. Microbiol., 161, 861-868.
[Frese 2014] Frese, M.; Schatschneider, S.; Voss, J.; Vorhoelter, F.J.; Niehaus, K. Characterization of the pyrophosphate-dependent 6-phosphofructokinase from Xanthomonas campestris pv. campestris (2014), Arch. Biochem. Biophys., 546, 53-63.
[Mustroph 2013] Mustroph, A.; Stock, J.; Hess, N.; Aldous, S.; Dreilich, A.; Grimm, B. Characterization of the phosphofructokinase gene family in rice and its expression under oxygen deficiency stress (2013), Front. Plant Sci., 4, 125.
[Lim 2014] Lim, H.; Cho, M.; Bhoo, S.; Hahn, T. Pyrophosphate: Fructose-6-phosphate 1-phosphotransferase is involved in the tolerance of Arabidopsis seedlings to salt and osmotic stresses (2014), In Vitro Cell. Dev. Biol. Plant, 50, 84-91.
[Garschagen 2020] Garschagen, L.S.; Franke, T.; Deppenmeier, U. An alternative pentose phosphate pathway in human gut bacteria for the degradation of C5 sugars in dietary fibers (2020), FEBS J., 288, 1839-1858 .
[Alamsyah 2020] Alamsyah, F.; Widyasari, W.; Suhandono, S. Characterization of pyrophosphate-dependent phosphofructokinase alpha-subunit gene from sugarcane showing gene without intron (2020), IOP Conf. Ser. Earth Environ. Sci., 457, 012078 .
[Koendjbiharie 2020] Koendjbiharie, J.G.; Hon, S.; Pabst, M.; Hooftman, R.; Stevenson, D.M.; Cui, J.; Amador-Noguez, D.; Lynd, L.R.; Olson, D.G.; van Kranenburg, R. The pentose phosphate pathway of cellulolytic clostridia relies on 6-phosphofructokinase instead of transaldolase (2020), J. Biol. Chem., 295, 1867-1878 .
[Nguyen 2020] Nguyen, A.D.; Nam, G.; Kim, D.; Lee, E.Y. Metabolic role of pyrophosphate-linked phosphofructokinase pfk for C1 assimilation in Methylotuvimicrobium alcaliphilum 20Z (2020), Microb. Cell Fact., 19, 131 .